MNXR158668: Medium-Chain Acyl Coenzyme A Dehydrogenase

Reaction: (2E,11Z)-octadecadienoyl-CoA (MNXM1101925) + FADH2 (MNXM1105762) + 6 H(+) (MNXM1) = FAD (MNXM1364149) + Vaccenyl coenzyme A (MNXM4868)
Mass and charge balanced.
Compounds:
- (2E,11Z)-octadecadienoyl-CoA (MNXM1101925; chebi:76558), C39H62N7O17P3S, charge -4, SMILES CCCCCC/C=C\CCCCCCC/C=C/C(=O)SCCNC(=O)CCNC(=O)[C@H](O)C(C)(C)COP(=O)([O-])OP(=O)([O-])OC[C@H]1O[C@@H](N2C=NC3=C2N=CN=C3N)[C@H](O)[C@@H]1OP(=O)([O-])[O-]
- FADH2 (MNXM1105762; chebi:58307), C27H33N9O15P2, charge -2, SMILES CC1=CC2=C(C=C1C)N(C[C@H](O)[C@H](O)[C@H](O)COP(=O)([O-])OP(=O)([O-])OC[C@H]1O[C@@H](N3C=NC4=C3N=CN=C4N)[C@H](O)[C@@H]1O)C1=C(N2)C(=O)NC(=O)N1
- H(+) (MNXM1; mnx:PROTON), H, charge 1, SMILES [H+]
- FAD (MNXM1364149; chebi:57692), C27H33N9O15P2, charge 0, SMILES CC1=CC2=C(C=C1C)N(C[C@H](O)[C@H](O)[C@H](O)COP(=O)(O)OP(=O)(O)OC[C@H]1O[C@@H](N3C=NC4=C3N=CN=C4N)[C@H](O)[C@@H]1O)C1=NC(=O)NC(=O)C1=N2
- Vaccenyl coenzyme A (MNXM4868; biggM:vacccoa), C39H68N7O17P3S, charge 0, SMILES CCCCCC/C=C\CCCCCCCCCC(=O)SCCN=C(O)CCN=C(O)C(O)C(C)(C)COP(=O)(O)OP(=O)(O)OC[C@H]1O[C@@H](N2C=NC3=C(N)N=CN=C32)[C@H](O)[C@@H]1OP(=O)(O)O

The same reaction in each source database:
- BiGG HMR_3244 (Medium-Chain Acyl Coenzyme A Dehydrogenase): Flavin adenine dinucleotide reduced + Trans,Cis-Octadeca-2,11-Dienoyl Coenzyme A = Flavin adenine dinucleotide oxidized + Vaccenyl coenzyme A
